(R)-pantothenate biosynthesis in Burkholderia pseudomallei (strain 1710b)

Class: Cofactor biosynthesis

Sub-pathway: (R)-pantoate from 3-methyl-2-oxobutanoate
Step 1 of 2: 3-methyl-2-oxobutanoate hydroxymethyltransferase, gene panB (BURPS1710b_3317), UniProt Q3JP15, EC 2.1.2.11
  (6R)-5,10-methylene-5,6,7,8-tetrahydrofolate + 3-methyl-2-oxobutanoate + H2O = 2-dehydropantoate + (6S)-5,6,7,8-tetrahydrofolate [RHEA:11824]
  Cofactors: Mg(2+)
  Location: Cytoplasm
  Evidence for the pathway: by sequence model

Sub-pathway: beta-alanine from L-aspartate
Step 1 of 1: Aspartate 1-decarboxylase, gene panD (BURPS1710b_1203), UniProt Q3JUY9, EC 4.1.1.11
  L-aspartate + H(+) = beta-alanine + CO2 [RHEA:19497]
  Cofactors: pyruvate
  Location: Cytoplasm
  Evidence for the pathway: by sequence model

Sub-pathway: (R)-pantothenate from (R)-pantoate and beta-alanine
Step 1 of 1: Pantothenate synthetase, gene panC (BURPS1710b_1204), UniProt Q3JUY8, EC 6.3.2.1
  (R)-pantoate + beta-alanine + ATP = (R)-pantothenate + AMP + diphosphate + H(+) [RHEA:10912]
  Location: Cytoplasm
  Evidence for the pathway: by sequence model
